Left side:
- (13R)-S-glutathionyl-(14S)-hydroxy-(4Z,7Z,9E,11E,16Z,19Z)-docosahexaenoate [(13R)-S-glutathionyl-(14S )-hydroxy-(4Z,7Z,9E,11E,16 Z,19Z )-docosahexaenoate(2−)]: CHEBI:137407; formula C32H45N3O9S, charge -2; SMILES CC/C=C\C/C=C\C[C@H](O)[C@@H](/C=C/C=C/C=C\C/C=C\CCC(=O)[O-])SC[C@H](NC(=O)CC[C@H]([NH3+])C(=O)[O-])C(=O)NCC(=O)[O-]
- H2O [water]: CHEBI:15377; formula H2O, charge 0; SMILES O
Right side:
- (13R)-S-cysteinylglycyl-(14S)-hydroxy-(4Z,7Z,9E,11E,16Z,19Z)-docosahexaenoate [(13R)-glycinylcystein-S-yl-(14S )-hydroxy-(4Z,7Z,9E,11E,16 Z,19Z )-docosahexaenoate(1−)]: CHEBI:137408; formula C27H39N2O6S, charge -1; SMILES CC/C=C\C/C=C\C[C@H](O)[C@@H](/C=C/C=C/C=C\C/C=C\CCC(=O)[O-])SC[C@H]([NH3+])C(=O)NCC(=O)[O-]
- L-glutamate [L-glutamate(1−)]: CHEBI:29985; formula C5H8NO4, charge -1; SMILES [NH3+][C@@H](CCC(=O)[O-])C(=O)[O-]
Reaction SMILES (left to right): CC/C=C\C/C=C\C[C@H](O)[C@@H](/C=C/C=C/C=C\C/C=C\CCC(=O)[O-])SC[C@H](NC(=O)CC[C@H]([NH3+])C(=O)[O-])C(=O)NCC(=O)[O-].[H]O[H]>>CC/C=C\C/C=C\C[C@H](O)[C@@H](/C=C/C=C/C=C\C/C=C\CCC(=O)[O-])SC[C@H]([NH3+])C(=O)NCC(=O)[O-].[NH3+][C@@H](CCC(=O)[O-])C(=O)[O-]
Status: approved, chemically balanced.

Enzymes curated in Swiss-Prot (4 proteins, 4 organisms):
- Homo sapiens (Human): GGT1, Glutathione hydrolase 1 proenzyme (P19440; physiological direction left-to-right; experimental; PMID:27791009)
- Mus musculus (Mouse): Ggt1, Glutathione hydrolase 1 proenzyme (Q60928; physiological direction left-to-right; by similarity)
- Rattus norvegicus (Rat): Ggt1, Glutathione hydrolase 1 proenzyme (P07314; physiological direction left-to-right; by similarity)
- Sus scrofa (Pig): GGT1, Glutathione hydrolase 1 proenzyme (P20735; physiological direction left-to-right; by similarity)

Literature: PMID:27791009

These participants make up RHEA:53512: (13R)-S-glutathionyl-(14S)-hydroxy-(4Z,7Z,9E,11E,16Z,19Z)-docosahexaenoate + H2O = (13R)-S-cysteinylglycyl-(14S)-hydroxy-(4Z,7Z,9E,11E,16Z,19Z)-docosahexaenoate + L-glutamate
Cross-references: Reactome R-HSA-9026757.3
